INSL5: pathway-derived functional interactions
Reactome functional interaction network. Organism: Homo sapiens.

INSL5 is functionally linked, without direction, to [same complex, shared input] GNAI1, GNAI2, GNAI3, GNAT3, GNB1, GNG2, RXFP4.
INSL5 is inhibited by (-) [inhibition] GPSM1, GPSM3.